Pathway figure: Metabolomic Analysis Uncovers Energy Supply Disturbance as an Underlying Mechanism of the Development of Alcohol‐Associated Liver Cirrhosis
Paper: Metabolomic Analysis Uncovers Energy Supply Disturbance as an Underlying Mechanism of the Development of Alcohol‐Associated Liver Cirrhosis. Ying Huang, et al. Hepatol Commun. 2021 Jun;5(6):961-975. PMC8183172, F5

Caption: Summary of metabolic pathways associated with ALD progression. Our data suggested the dysregulation in cellular energy supply pathway during ALD progression. The high NADH/NAD+ ratio, as a consequence of alcohol metabolism, inhibits the TCA cycle by inhibiting two irreversible enzymic reactions: isocitrate dehydrogenase–mediated isocitrate decarboxylation and α‐KG dehydrogenase complex–mediated α‐KG decarboxylation. As a result, this leads to the suppression of intermediary metabolites, fatty acid oxidation, carbohydrate catabolism, and the reduction of energy supply (ATP) from nutrients. The energy supply disturbance may interfere with bile acid secretion, an ATP‐dependent process through bile acid transporters. An increase in the level of proteolysis markers is also observed during the disease progression. Abbreviations: AA, amino acid; CoA, coenzyme A; OAA, oxaloacetate; TG, triglyceride.
